Text mining of the figure suggests these Homo sapiens genes: RELA, SYT1, GORASP1, WNK1, CD40, ARHGEF7, ASCC1, H3P40, RPS3, ERVK-8, ERVK-10, ERVK-9, ERVK-21, ERVK-18, ERVK-25, ERVK-24, ERVK-19, LMLN

Caption: Comparison of global and selective inhibition interpretation models of pathogen-encoded protease mediated NF-κB interference. Under infection conditions, NF-κB activation results in p65 nuclear translocation and the transactivation of a wide array of target genes, a subset of which require the aid of known specifier proteins, such as RPS3 and Sam68. This leads to a coordinated cellular responses and clearance of infection (A). Pathogen-encoded proteases can have devastating, widespread effects (global, B) or they can inhibit specific aspects of a pathway. Complete cleavage of p65 interrupts the signal transduction cascade, preventing all downstream outcomes in a global fashion. However, partial proteolytic processing of p65 can result in selective inhibition (C), as there are still some full length and functioning p65 molecules within the cell. In the experimentally verified (checked) examples of NleC-mediated cleavage of p65, during A/E pathogen infections, an N-terminal fragment is produced that sequesters RPS3, preventing the activation of that arm of the NF-κB signaling pathway. This inhibition thus results in the amplification of the effect of cleaving only a percentage of the p65 cellular pool. It is likely, yet remains to be verified experimentally (question marked), that a similar mechanism is employed by other pathogens. EPEC/EHEC/C. rodentium- NleC; Phdp- AIP56; C. trachomatis- CT441; Poliovirus- 3C; Leishmania spp.- Gp63; Host- Caspase-3.
Paper: Interference with NF-κB signaling pathway by pathogen-encoded proteases: global and selective inhibition. Andrea Hodgson, et al. Mol Microbiol. ;99(3):439-452. PMC5003429, F1
Pathway figure: Comparison of global and selective inhibition interpretation models of pathogen-encoded protease mediated NFKB interference
